TrkB inhibition decreases proliferation and survival pathways leading to a reduction of tumor growth and increased apoptosis and differentiation features in medulloblastoma (MB) cells
Neurotrophin Signaling in Medulloblastoma. Amanda Thomaz, et al. Cancers (Basel). 2020 Sep;12(9):2542. PMC7564905, F2

TrkB inhibition decreases proliferation and survival pathways leading to a reduction of tumor growth and increased apoptosis and differentiation features in medulloblastoma (MB) cells. Scheme depicting mouse xenografted with MB cells. In the absence of TrkB antagonist, MB cells continue to grow at high proliferation rates. Treating mice with TrkB antagonist, ANA-12, promotes delay in tumor growth in vivo and cellular changes consistent with growth arrest, apoptosis and differentiation mediated by downregulation of ERK pathway, decreased KI67 and Nestin expression markers and increased expression of p21 and TUBB3 genes (modified from []).

Automatic matches of the figure's words to Homo sapiens gene names (unchecked): NTRK2, MAPK3, MAPK1, TUBB3
